MNXR172112: reaction in the MetaNetX namespace

Reaction: N-Succinyl-Ala-Ala-Ala-Pro-Phe + 4-nitroaniline = N-Succinyl-Ala-Ala-Ala-Pro-Phe-p-nitroanilide + H2O
Not balanced or not checked.
Compounds:
- N-Succinyl-Ala-Ala-Ala-Pro-Phe (MNXM1099643; sabiorkM:30023)
- 4-nitroaniline (MNXM2087; chebi:17064), C6H6N2O2, charge 0, SMILES NC1=CC=C([N+](=O)[O-])C=C1
- N-Succinyl-Ala-Ala-Ala-Pro-Phe-p-nitroanilide (MNXM1099644; sabiorkM:30024)
- H2O (WATER; mnx:WATER), H2O, charge 0, SMILES [H]O[H]
EC numbers: 3.4.11

The same reaction in each source database:
- SABIO-RK 14216: H2O + N-Succinyl-Ala-Ala-Ala-Pro-Phe-p-nitroanilide = 4-Nitroaniline + N-Succinyl-Ala-Ala-Ala-Pro-Phe
